Myelination of posterior lateral line nerve axons enabled by dock1 and rac1a Drer
GO-CAM causal activity model. Organism: Danio rerio.
Gene products: dock1, rac1a

Activities:
1. activity of dock1 [PMID 40105697]
   is causally upstream of or within peripheral nervous system myelin maintenance [PMID 40105697]
2. activity of dock1 [PMID 40105697]
   is causally upstream of or within myelination of posterior lateral line nerve axons [PMID 40105697]
3. activity of rac1a [PMID 40105697]
   is causally upstream of or within myelination of posterior lateral line nerve axons [PMID 40105697]